Source: MetaCyc pathway diagram

Processes:
1. uroporphyrinogen-III + 4 H+ => coproporphyrinogen III + 4 CO2
   catalysed by: uroporphyrinogen decarboxylase; UPD; HemE; uroporphyrinogen decarboxylase [chloroplast stroma]; HemE (inhibited by uroporphyrin I, uroporphyrin III, Cu2+, Hg2+, N-ethylmaleimide, coproporphyrin I, haematoporphyrin IX, porphobilinogen, iodoacetamide, coproporphyrin III, phenylglyoxal)
2. coproporphyrinogen III + 2 H+ + O2 => 2 CO2 + 2 H2O + protoporphyrinogen IX
   catalysed by: coproporphyrinogen-III oxidase; HemF; coproporphyrinogen III oxidase; HEMF1 [plastid]; HemF (needs or is activated by Mn2+) (inhibited by protoporphyrin IX)
3. 3 O2 + protoporphyrinogen IX => 3 hydrogen peroxide + protoporphyrin IX
   catalysed by: PPOX (inhibited by acifluorfen); HemJ; protoporphyrinogen IX oxidase isozyme II [mitochondrion] (inhibited by acifluorfen [mitochondrion]); PPO (needs or is activated by FAD [mitochondrial inner membrane]) (inhibited by acifluorfen [mitochondrial inner membrane]); HemG
4. protoporphyrin IX + H2O + Mg2+ + ATP => ADP + 3 H+ + Mg-protoporphyrin + phosphate
   catalysed by: magnesium chelatase (magnesium chelatase subunit H, magnesium chelatase subunit I, magnesium chelatase subunit D) (inhibited by ATP); magnesium chelatase (magnesium chelatase subunit I, magnesium chelatase subunit H, magnesium chelatase subunit D); magnesium chelatase (BchH, BchD, BchI)
5. SAM + Mg-protoporphyrin => magnesium-protoporphyrin IX 13-monomethyl ester + SAH
   catalysed by: MgPMT [chloroplast]; magnesium protoporphyrin IX methyltransferase [thylakoid membrane]; BchM
6. H+ + magnesium-protoporphyrin IX 13-monomethyl ester + O2 + NADPH => 131-hydroxy-magnesium-protoporphyrin IX 13-monomethyl ester + NADP+ + H2O
   catalysed by: magnesium-protoporphyrin IX monomethyl ester [oxidative] cyclase 1 (Ycf54, CycI); magnesium protoporphyrin IX monomethyl ester cyclase [thylakoid membrane]; magnesium-protoporphyrin IX monomethyl ester [oxidative] cyclase 2 (Ycf54, sll1874); AcsF
7. O2 + 131-hydroxy-magnesium-protoporphyrin IX 13-monomethyl ester + NADPH + H+ => 2 H2O + 131-oxo-magnesium-protoporphyrin IX 13-monomethyl ester + NADP+
   catalysed by: magnesium protoporphyrin IX monomethyl ester cyclase [thylakoid membrane]; magnesium-protoporphyrin IX monomethyl ester [oxidative] cyclase 1 (Ycf54, CycI); magnesium-protoporphyrin IX monomethyl ester [oxidative] cyclase 2 (Ycf54, sll1874); AcsF
8. O2 + NADPH + 131-oxo-magnesium-protoporphyrin IX 13-monomethyl ester => 3,8-divinyl protochlorophyllide a + NADP+ + 2 H2O
   catalysed by: magnesium protoporphyrin IX monomethyl ester cyclase [thylakoid membrane]; magnesium-protoporphyrin IX monomethyl ester [oxidative] cyclase 1 (Ycf54, CycI); AcsF; magnesium-protoporphyrin IX monomethyl ester [oxidative] cyclase 2 (Ycf54, sll1874)
9. 2 phosphate + 3,8-divinyl chlorophyllide a + 2 an oxidized ferredoxin [iron-sulfur] cluster + 2 ADP => 2 a reduced ferredoxin [iron-sulfur] cluster + 2 ATP + 3,8-divinyl protochlorophyllide a + 2 H2O
   catalysed by: DPOR (BchN, BchL, BchB)

The pathway described above is: 3,8-divinyl-chlorophyllide a biosynthesis III (aerobic, light independent)

Identifier: PWY-7159
